# Mylk3 (myosin light chain kinase 3)

Organism: Rattus norvegicus
Source: PhosphoSitePlus kinase-substrate dataset
Notation: residue and position, then seven residues on each side, with modifiable residues in lower case

Substrates (1):
- Ppp1r2 (protein phosphatase 1, regulatory (inhibitor) subunit 2): S44 EEELSKKsQKWDEMN (in vivo, human kinase)
